MNXR172488: 3-methyl-2-oxobutanoate hydroxymethyltransferase

Reaction: Tetrahydrofolyl-[Glu](7) + 2-dehydropantoate = 5,10-Methylenetetrahydrofolyl-[Glu](7) + 3-methyl-2-oxobutanoate + H2O
Not balanced or not checked.
Compounds:
- Tetrahydrofolyl-[Glu](7) (MNXM1099947; sabiorkM:30514)
- 2-dehydropantoate (MNXM959; chebi:11561), C6H9O4, charge -1, SMILES CC(C)(CO)C(=O)C(=O)[O-]
- 5,10-Methylenetetrahydrofolyl-[Glu](7) (MNXM1099948; sabiorkM:30515)
- 3-methyl-2-oxobutanoate (MNXM732866; chebi:11851), C5H7O3, charge -1, SMILES CC(C)C(=O)C(=O)[O-]
- H2O (WATER; mnx:WATER), H2O, charge 0, SMILES [H]O[H]
EC numbers: 2.1.2.11 (3-methyl-2-oxobutanoate hydroxymethyltransferase)

The same reaction in each source database:
- SABIO-RK 14652: 2-Dehydropantoate + Tetrahydrofolyl-[Glu](7) = H2O + alpha-Ketovaline + 5,10-Methylenetetrahydrofolyl-[Glu](7)
